Type I IFN signaling
IFNα Subtypes in HIV Infection and Immunity. Zehra Karakoese, et al. Viruses. 2024 Mar;16(3). PMC10975235, F2

Type I IFN signaling. Binding of type I IFN to the ubiquitously expressed IFNα/β receptor triggers the activation of various signaling cascades. IFNAR consists of the subunits IFNAR1 and IFNAR2, with a higher affinity of IFN for IFNAR2. This leads to initial IFNAR2 binding, followed by IFNAR1 recruitment to form the ternary complex. For canonical signaling, phosphorylation of the receptor unit by Janus kinases (Tyk2 and Jak1) activates transcription factors STAT1 and STAT2, forming together with IRF9 the trimeric ISGF3 complex. ISGF3 translocates to the nucleus, binding to ISRE and inducing the transcription of numerous ISGs. Apart from the canonical JAK-STAT signaling pathway, other non-classical signaling cascades downstream of the IFNAR are also activated upon IFN binding. Created with BioRender.com

Text mining of the figure suggests these Homo sapiens genes: MTOR, IRF9, IRF3, IRF7, IFNAR1, IFNAR2, TYK2, JAK1, STAT1, STAT2, STAT3
